MNXR161223: Phospholipid: diacylglycerol acyltransferase (16:1(9Z)/20:4(5Z,8Z,11Z,14Z)/16:0)

Reaction: 1,2-Diacyl-sn-glycerol(16:1(9Z)/20:4(5Z,8Z,11Z,14Z)) (MNXM1091528) + Phosphatidylethanolamine(18:1(9Z)/16:0) (MNXM1093876) = Triacylglycerol (16:1(9Z)/20:4(5Z,8Z,11Z,14Z)/16:0) (MNXM1094199) + 1-Oleoylglycerophosphoethanolamine (Delta 9) (MNXM9584)
Not balanced or not checked.
Compounds:
- 1,2-Diacyl-sn-glycerol(16:1(9Z)/20:4(5Z,8Z,11Z,14Z)) (MNXM1091528; biggM:12dgr1619Z204n6)
- Phosphatidylethanolamine(18:1(9Z)/16:0) (MNXM1093876; biggM:pe1819Z160)
- Triacylglycerol (16:1(9Z)/20:4(5Z,8Z,11Z,14Z)/16:0) (MNXM1094199; biggM:tag1619Z204n6160)
- 1-Oleoylglycerophosphoethanolamine (Delta 9) (MNXM9584; biggM:peole_hs), C23H46NO7P, charge 0, SMILES CCCCCCCC/C=C/CCCCCCCC(=O)OCC(O)COP(=O)(O)OCCN

The same reaction in each source database:
- BiGG PLDAGAT_HDE_ARA_PALM_PE_13_c (Phospholipid: diacylglycerol acyltransferase (16:1(9Z)/20:4(5Z,8Z,11Z,14Z)/16:0)): 1-Acyl-sn-glycero-3-phosphoethanolamine (n-C18:1) + Triacylglycerol (16:1(9Z)/20:4(5Z,8Z,11Z,14Z)/16:0) = 1,2-Diacyl-sn-glycerol(16:1(9Z)/20:4(5Z,8Z,11Z,14Z)) + Phosphatidylethanolamine(18:1(9Z)/16:0)
